GINsim logical model, repository sybila/biodivine-boolean-models: MAPK_red1_19june2013 (part 5 of 5)

Model Generated by GINsim on 21 June 2013 12:42:26 CEST, by removing the following nodes: MEK1_2, PLCG, AP1, GAB1, TGFBR, ATF2, GRB2, MDM2, SOS, ATM, p21, PDK1, p38, TAOK, PPP2CA, BCL2, RSK, JNK, ELK1, SPRY, FOXO3, MTK1, RAS, MYC, RAF, p70, CREB, MAX, JUN, SMAD, MAP3K1_3, DUSP1, PKC, GADD45, FOS, TAK1

Logical model representing MAPK cascades activation following EGFR, FGFR3, TGFBR and DNA damage stimuli.
Proliferation, Apoptosis and Growth arrest outputs (in blue) provide a readout of the contributions of the three main MAPK pathways (ERK, p38, JNK) to cell fate decision.
Input signals are emphasised in pink, whereas the reference MAPK are emphasised in lila.

- MSK: level 1 if active inputs are exactly {FRS2}; level 1 if active inputs are exactly {FGFR3}; level 1 if active inputs are exactly {FGFR3, FRS2}; level 1 if active inputs are exactly {EGFR}; level 1 if active inputs are exactly {FRS2, EGFR}; level 1 if active inputs are exactly {FGFR3, EGFR}; level 1 if active inputs are exactly {FGFR3, FRS2, EGFR}; level 1 if active inputs are exactly {p53}; level 1 if active inputs are exactly {FRS2, p53}; level 1 if active inputs are exactly {FRS2, MSK, p53}; level 1 if active inputs are exactly {FGFR3, p53}; level 1 if active inputs are exactly {FGFR3, MSK, p53}; level 1 if active inputs are exactly {FGFR3, FRS2, p53}; level 1 if active inputs are exactly {FGFR3, FRS2, MSK, p53}; level 1 if active inputs are exactly {EGFR, p53}; level 1 if active inputs are exactly {EGFR, MSK, p53}; level 1 if active inputs are exactly {FRS2, EGFR, p53}; level 1 if active inputs are exactly {FRS2, EGFR, MSK, p53}; level 1 if active inputs are exactly {FGFR3, EGFR, p53}; level 1 if active inputs are exactly {FGFR3, EGFR, MSK, p53}; level 1 if active inputs are exactly {FGFR3, FRS2, EGFR, p53}; level 1 if active inputs are exactly {FGFR3, FRS2, EGFR, MSK, p53}; level 1 if active inputs are exactly {ERK}; level 1 if active inputs are exactly {ERK, p53}; level 1 if active inputs are exactly {ERK, MSK}; level 1 if active inputs are exactly {ERK, MSK, p53}; level 1 if active inputs are exactly {ERK, EGFR}; level 1 if active inputs are exactly {ERK, EGFR, p53}; level 1 if active inputs are exactly {ERK, EGFR, MSK}; level 1 if active inputs are exactly {ERK, EGFR, MSK, p53}; level 1 if active inputs are exactly {ERK, FRS2}; level 1 if active inputs are exactly {ERK, FRS2, p53}; level 1 if active inputs are exactly {ERK, FRS2, MSK}; level 1 if active inputs are exactly {ERK, FRS2, MSK, p53}; level 1 if active inputs are exactly {ERK, FRS2, EGFR}; level 1 if active inputs are exactly {ERK, FRS2, EGFR, p53}; level 1 if active inputs are exactly {ERK, FRS2, EGFR, MSK}; level 1 if active inputs are exactly {ERK, FRS2, EGFR, MSK, p53}; level 1 if active inputs are exactly {ERK, FGFR3}; level 1 if active inputs are exactly {ERK, FGFR3, p53}; level 1 if active inputs are exactly {ERK, FGFR3, MSK}; level 1 if active inputs are exactly {ERK, FGFR3, MSK, p53}; level 1 if active inputs are exactly {ERK, FGFR3, EGFR}; level 1 if active inputs are exactly {ERK, FGFR3, EGFR, p53}; level 1 if active inputs are exactly {ERK, FGFR3, EGFR, MSK}; level 1 if active inputs are exactly {ERK, FGFR3, EGFR, MSK, p53}; level 1 if active inputs are exactly {ERK, FGFR3, FRS2}; level 1 if active inputs are exactly {ERK, FGFR3, FRS2, p53}; level 1 if active inputs are exactly {ERK, FGFR3, FRS2, MSK}; level 1 if active inputs are exactly {ERK, FGFR3, FRS2, MSK, p53}; level 1 if active inputs are exactly {ERK, FGFR3, FRS2, EGFR}; level 1 if active inputs are exactly {ERK, FGFR3, FRS2, EGFR, p53}; level 1 if active inputs are exactly {ERK, FGFR3, FRS2, EGFR, MSK}; level 1 if active inputs are exactly {ERK, FGFR3, FRS2, EGFR, MSK, p53}; level 1 if active inputs are exactly {DNA_damage}; level 1 if active inputs are exactly {FRS2, DNA_damage}; level 1 if active inputs are exactly {FRS2, MSK, DNA_damage}; level 1 if active inputs are exactly {FGFR3, DNA_damage}; level 1 if active inputs are exactly {FGFR3, MSK, DNA_damage}; level 1 if active inputs are exactly {FGFR3, FRS2, DNA_damage}; level 1 if active inputs are exactly {FGFR3, FRS2, MSK, DNA_damage}; level 1 if active inputs are exactly {EGFR, DNA_damage}; level 1 if active inputs are exactly {EGFR, MSK, DNA_damage}; level 1 if active inputs are exactly {FRS2, EGFR, DNA_damage}; level 1 if active inputs are exactly {FRS2, EGFR, MSK, DNA_damage}; level 1 if active inputs are exactly {FGFR3, EGFR, DNA_damage}; level 1 if active inputs are exactly {FGFR3, EGFR, MSK, DNA_damage}; level 1 if active inputs are exactly {FGFR3, FRS2, EGFR, DNA_damage}; level 1 if active inputs are exactly {FGFR3, FRS2, EGFR, MSK, DNA_damage}; level 1 if active inputs are exactly {DNA_damage, p53}; level 1 if active inputs are exactly {MSK, DNA_damage, p53}; level 1 if active inputs are exactly {EGFR, DNA_damage, p53}; level 1 if active inputs are exactly {EGFR, MSK, DNA_damage, p53}; level 1 if active inputs are exactly {FRS2, DNA_damage, p53}; level 1 if active inputs are exactly {FRS2, MSK, DNA_damage, p53}; level 1 if active inputs are exactly {FRS2, EGFR, DNA_damage, p53}; level 1 if active inputs are exactly {FRS2, EGFR, MSK, DNA_damage, p53}; level 1 if active inputs are exactly {FGFR3, DNA_damage, p53}; level 1 if active inputs are exactly {FGFR3, MSK, DNA_damage, p53}; level 1 if active inputs are exactly {FGFR3, EGFR, DNA_damage, p53}; level 1 if active inputs are exactly {FGFR3, EGFR, MSK, DNA_damage, p53}; level 1 if active inputs are exactly {FGFR3, FRS2, DNA_damage, p53}; level 1 if active inputs are exactly {FGFR3, FRS2, MSK, DNA_damage, p53}; level 1 if active inputs are exactly {FGFR3, FRS2, EGFR, DNA_damage, p53}; level 1 if active inputs are exactly {FGFR3, FRS2, EGFR, MSK, DNA_damage, p53}; level 1 if active inputs are exactly {ERK, DNA_damage}; level 1 if active inputs are exactly {ERK, DNA_damage, p53}; level 1 if active inputs are exactly {ERK, MSK, DNA_damage}; level 1 if active inputs are exactly {ERK, MSK, DNA_damage, p53}; level 1 if active inputs are exactly {ERK, EGFR, DNA_damage}; level 1 if active inputs are exactly {ERK, EGFR, DNA_damage, p53}; level 1 if active inputs are exactly {ERK, EGFR, MSK, DNA_damage}; level 1 if active inputs are exactly {ERK, EGFR, MSK, DNA_damage, p53}; level 1 if active inputs are exactly {ERK, FRS2, DNA_damage}; level 1 if active inputs are exactly {ERK, FRS2, DNA_damage, p53}; level 1 if active inputs are exactly {ERK, FRS2, MSK, DNA_damage}; level 1 if active inputs are exactly {ERK, FRS2, MSK, DNA_damage, p53}; level 1 if active inputs are exactly {ERK, FRS2, EGFR, DNA_damage}; level 1 if active inputs are exactly {ERK, FRS2, EGFR, DNA_damage, p53}; level 1 if active inputs are exactly {ERK, FRS2, EGFR, MSK, DNA_damage}; level 1 if active inputs are exactly {ERK, FRS2, EGFR, MSK, DNA_damage, p53}; level 1 if active inputs are exactly {ERK, FGFR3, DNA_damage}; level 1 if active inputs are exactly {ERK, FGFR3, DNA_damage, p53}; level 1 if active inputs are exactly {ERK, FGFR3, MSK, DNA_damage}; level 1 if active inputs are exactly {ERK, FGFR3, MSK, DNA_damage, p53}; level 1 if active inputs are exactly {ERK, FGFR3, EGFR, DNA_damage}; level 1 if active inputs are exactly {ERK, FGFR3, EGFR, DNA_damage, p53}; level 1 if active inputs are exactly {ERK, FGFR3, EGFR, MSK, DNA_damage}; level 1 if active inputs are exactly {ERK, FGFR3, EGFR, MSK, DNA_damage, p53}; level 1 if active inputs are exactly {ERK, FGFR3, FRS2, DNA_damage}; level 1 if active inputs are exactly {ERK, FGFR3, FRS2, DNA_damage, p53}; level 1 if active inputs are exactly {ERK, FGFR3, FRS2, MSK, DNA_damage}; level 1 if active inputs are exactly {ERK, FGFR3, FRS2, MSK, DNA_damage, p53}; level 1 if active inputs are exactly {ERK, FGFR3, FRS2, EGFR, DNA_damage}; level 1 if active inputs are exactly {ERK, FGFR3, FRS2, EGFR, DNA_damage, p53}; level 1 if active inputs are exactly {ERK, FGFR3, FRS2, EGFR, MSK, DNA_damage}; level 1 if active inputs are exactly {ERK, FGFR3, FRS2, EGFR, MSK, DNA_damage, p53}; level 1 if active inputs are exactly {TGFBR_stimulus}; level 1 if active inputs are exactly {p53, TGFBR_stimulus}; level 1 if active inputs are exactly {DNA_damage, TGFBR_stimulus}; level 1 if active inputs are exactly {DNA_damage, p53, TGFBR_stimulus}; level 1 if active inputs are exactly {MSK, TGFBR_stimulus}; level 1 if active inputs are exactly {MSK, p53, TGFBR_stimulus}; level 1 if active inputs are exactly {MSK, DNA_damage, TGFBR_stimulus}; level 1 if active inputs are exactly {MSK, DNA_damage, p53, TGFBR_stimulus}; level 1 if active inputs are exactly {EGFR, TGFBR_stimulus}; level 1 if active inputs are exactly {EGFR, p53, TGFBR_stimulus}; level 1 if active inputs are exactly {EGFR, DNA_damage, TGFBR_stimulus}; level 1 if active inputs are exactly {EGFR, DNA_damage, p53, TGFBR_stimulus}; level 1 if active inputs are exactly {EGFR, MSK, TGFBR_stimulus}; level 1 if active inputs are exactly {EGFR, MSK, p53, TGFBR_stimulus}; level 1 if active inputs are exactly {EGFR, MSK, DNA_damage, TGFBR_stimulus}; level 1 if active inputs are exactly {EGFR, MSK, DNA_damage, p53, TGFBR_stimulus}; level 1 if active inputs are exactly {FRS2, TGFBR_stimulus}; level 1 if active inputs are exactly {FRS2, p53, TGFBR_stimulus}; level 1 if active inputs are exactly {FRS2, DNA_damage, TGFBR_stimulus}; level 1 if active inputs are exactly {FRS2, DNA_damage, p53, TGFBR_stimulus}; level 1 if active inputs are exactly {FRS2, MSK, TGFBR_stimulus}; level 1 if active inputs are exactly {FRS2, MSK, p53, TGFBR_stimulus}; level 1 if active inputs are exactly {FRS2, MSK, DNA_damage, TGFBR_stimulus}; level 1 if active inputs are exactly {FRS2, MSK, DNA_damage, p53, TGFBR_stimulus}; level 1 if active inputs are exactly {FRS2, EGFR, TGFBR_stimulus}; level 1 if active inputs are exactly {FRS2, EGFR, p53, TGFBR_stimulus}; level 1 if active inputs are exactly {FRS2, EGFR, DNA_damage, TGFBR_stimulus}; level 1 if active inputs are exactly {FRS2, EGFR, DNA_damage, p53, TGFBR_stimulus}; level 1 if active inputs are exactly {FRS2, EGFR, MSK, TGFBR_stimulus}; level 1 if active inputs are exactly {FRS2, EGFR, MSK, p53, TGFBR_stimulus}; level 1 if active inputs are exactly {FRS2, EGFR, MSK, DNA_damage, TGFBR_stimulus}; level 1 if active inputs are exactly {FRS2, EGFR, MSK, DNA_damage, p53, TGFBR_stimulus}; level 1 if active inputs are exactly {FGFR3, TGFBR_stimulus}; level 1 if active inputs are exactly {FGFR3, p53, TGFBR_stimulus}; level 1 if active inputs are exactly {FGFR3, DNA_damage, TGFBR_stimulus}; level 1 if active inputs are exactly {FGFR3, DNA_damage, p53, TGFBR_stimulus}; level 1 if active inputs are exactly {FGFR3, MSK, TGFBR_stimulus}; level 1 if active inputs are exactly {FGFR3, MSK, p53, TGFBR_stimulus}; level 1 if active inputs are exactly {FGFR3, MSK, DNA_damage, TGFBR_stimulus}; level 1 if active inputs are exactly {FGFR3, MSK, DNA_damage, p53, TGFBR_stimulus}; level 1 if active inputs are exactly {FGFR3, EGFR, TGFBR_stimulus}; level 1 if active inputs are exactly {FGFR3, EGFR, p53, TGFBR_stimulus}; level 1 if active inputs are exactly {FGFR3, EGFR, DNA_damage, TGFBR_stimulus}; level 1 if active inputs are exactly {FGFR3, EGFR, DNA_damage, p53, TGFBR_stimulus}; level 1 if active inputs are exactly {FGFR3, EGFR, MSK, TGFBR_stimulus}; level 1 if active inputs are exactly {FGFR3, EGFR, MSK, p53, TGFBR_stimulus}; level 1 if active inputs are exactly {FGFR3, EGFR, MSK, DNA_damage, TGFBR_stimulus}; level 1 if active inputs are exactly {FGFR3, EGFR, MSK, DNA_damage, p53, TGFBR_stimulus}; level 1 if active inputs are exactly {FGFR3, FRS2, TGFBR_stimulus}; level 1 if active inputs are exactly {FGFR3, FRS2, p53, TGFBR_stimulus}; level 1 if active inputs are exactly {FGFR3, FRS2, DNA_damage, TGFBR_stimulus}; level 1 if active inputs are exactly {FGFR3, FRS2, DNA_damage, p53, TGFBR_stimulus}; level 1 if active inputs are exactly {FGFR3, FRS2, MSK, TGFBR_stimulus}; level 1 if active inputs are exactly {FGFR3, FRS2, MSK, p53, TGFBR_stimulus}; level 1 if active inputs are exactly {FGFR3, FRS2, MSK, DNA_damage, TGFBR_stimulus}; level 1 if active inputs are exactly {FGFR3, FRS2, MSK, DNA_damage, p53, TGFBR_stimulus}; level 1 if active inputs are exactly {FGFR3, FRS2, EGFR, TGFBR_stimulus}; level 1 if active inputs are exactly {FGFR3, FRS2, EGFR, p53, TGFBR_stimulus}; level 1 if active inputs are exactly {FGFR3, FRS2, EGFR, DNA_damage, TGFBR_stimulus}; level 1 if active inputs are exactly {FGFR3, FRS2, EGFR, DNA_damage, p53, TGFBR_stimulus}; level 1 if active inputs are exactly {FGFR3, FRS2, EGFR, MSK, TGFBR_stimulus}; level 1 if active inputs are exactly {FGFR3, FRS2, EGFR, MSK, p53, TGFBR_stimulus}; level 1 if active inputs are exactly {FGFR3, FRS2, EGFR, MSK, DNA_damage, TGFBR_stimulus}; level 1 if active inputs are exactly {FGFR3, FRS2, EGFR, MSK, DNA_damage, p53, TGFBR_stimulus}; level 1 if active inputs are exactly {ERK, TGFBR_stimulus}; level 1 if active inputs are exactly {ERK, p53, TGFBR_stimulus}; level 1 if active inputs are exactly {ERK, DNA_damage, TGFBR_stimulus}; level 1 if active inputs are exactly {ERK, DNA_damage, p53, TGFBR_stimulus}; level 1 if active inputs are exactly {ERK, MSK, TGFBR_stimulus}; level 1 if active inputs are exactly {ERK, MSK, p53, TGFBR_stimulus}; level 1 if active inputs are exactly {ERK, MSK, DNA_damage, TGFBR_stimulus}; level 1 if active inputs are exactly {ERK, MSK, DNA_damage, p53, TGFBR_stimulus}; level 1 if active inputs are exactly {ERK, EGFR, TGFBR_stimulus}; level 1 if active inputs are exactly {ERK, EGFR, p53, TGFBR_stimulus}; level 1 if active inputs are exactly {ERK, EGFR, DNA_damage, TGFBR_stimulus}; level 1 if active inputs are exactly {ERK, EGFR, DNA_damage, p53, TGFBR_stimulus}; level 1 if active inputs are exactly {ERK, EGFR, MSK, TGFBR_stimulus}; level 1 if active inputs are exactly {ERK, EGFR, MSK, p53, TGFBR_stimulus}; level 1 if active inputs are exactly {ERK, EGFR, MSK, DNA_damage, TGFBR_stimulus}; level 1 if active inputs are exactly {ERK, EGFR, MSK, DNA_damage, p53, TGFBR_stimulus}; level 1 if active inputs are exactly {ERK, FRS2, TGFBR_stimulus}; level 1 if active inputs are exactly {ERK, FRS2, p53, TGFBR_stimulus}; level 1 if active inputs are exactly {ERK, FRS2, DNA_damage, TGFBR_stimulus}; level 1 if active inputs are exactly {ERK, FRS2, DNA_damage, p53, TGFBR_stimulus}; level 1 if active inputs are exactly {ERK, FRS2, MSK, TGFBR_stimulus}; level 1 if active inputs are exactly {ERK, FRS2, MSK, p53, TGFBR_stimulus}; level 1 if active inputs are exactly {ERK, FRS2, MSK, DNA_damage, TGFBR_stimulus}; level 1 if active inputs are exactly {ERK, FRS2, MSK, DNA_damage, p53, TGFBR_stimulus}; level 1 if active inputs are exactly {ERK, FRS2, EGFR, TGFBR_stimulus}; level 1 if active inputs are exactly {ERK, FRS2, EGFR, p53, TGFBR_stimulus}; level 1 if active inputs are exactly {ERK, FRS2, EGFR, DNA_damage, TGFBR_stimulus}; level 1 if active inputs are exactly {ERK, FRS2, EGFR, DNA_damage, p53, TGFBR_stimulus}; level 1 if active inputs are exactly {ERK, FRS2, EGFR, MSK, TGFBR_stimulus}; level 1 if active inputs are exactly {ERK, FRS2, EGFR, MSK, p53, TGFBR_stimulus}; level 1 if active inputs are exactly {ERK, FRS2, EGFR, MSK, DNA_damage, TGFBR_stimulus}; level 1 if active inputs are exactly {ERK, FRS2, EGFR, MSK, DNA_damage, p53, TGFBR_stimulus}; level 1 if active inputs are exactly {ERK, FGFR3, TGFBR_stimulus}; level 1 if active inputs are exactly {ERK, FGFR3, p53, TGFBR_stimulus}; level 1 if active inputs are exactly {ERK, FGFR3, DNA_damage, TGFBR_stimulus}; level 1 if active inputs are exactly {ERK, FGFR3, DNA_damage, p53, TGFBR_stimulus}; level 1 if active inputs are exactly {ERK, FGFR3, MSK, TGFBR_stimulus}; level 1 if active inputs are exactly {ERK, FGFR3, MSK, p53, TGFBR_stimulus}; level 1 if active inputs are exactly {ERK, FGFR3, MSK, DNA_damage, TGFBR_stimulus}; level 1 if active inputs are exactly {ERK, FGFR3, MSK, DNA_damage, p53, TGFBR_stimulus}; level 1 if active inputs are exactly {ERK, FGFR3, EGFR, TGFBR_stimulus}; level 1 if active inputs are exactly {ERK, FGFR3, EGFR, p53, TGFBR_stimulus}; level 1 if active inputs are exactly {ERK, FGFR3, EGFR, DNA_damage, TGFBR_stimulus}; level 1 if active inputs are exactly {ERK, FGFR3, EGFR, DNA_damage, p53, TGFBR_stimulus}; level 1 if active inputs are exactly {ERK, FGFR3, EGFR, MSK, TGFBR_stimulus}; level 1 if active inputs are exactly {ERK, FGFR3, EGFR, MSK, p53, TGFBR_stimulus}; level 1 if active inputs are exactly {ERK, FGFR3, EGFR, MSK, DNA_damage, TGFBR_stimulus}; level 1 if active inputs are exactly {ERK, FGFR3, EGFR, MSK, DNA_damage, p53, TGFBR_stimulus}; level 1 if active inputs are exactly {ERK, FGFR3, FRS2, TGFBR_stimulus}; level 1 if active inputs are exactly {ERK, FGFR3, FRS2, p53, TGFBR_stimulus}; level 1 if active inputs are exactly {ERK, FGFR3, FRS2, DNA_damage, TGFBR_stimulus}; level 1 if active inputs are exactly {ERK, FGFR3, FRS2, DNA_damage, p53, TGFBR_stimulus}; level 1 if active inputs are exactly {ERK, FGFR3, FRS2, MSK, TGFBR_stimulus}; level 1 if active inputs are exactly {ERK, FGFR3, FRS2, MSK, p53, TGFBR_stimulus}; level 1 if active inputs are exactly {ERK, FGFR3, FRS2, MSK, DNA_damage, TGFBR_stimulus}; level 1 if active inputs are exactly {ERK, FGFR3, FRS2, MSK, DNA_damage, p53, TGFBR_stimulus}; level 1 if active inputs are exactly {ERK, FGFR3, FRS2, EGFR, TGFBR_stimulus}; level 1 if active inputs are exactly {ERK, FGFR3, FRS2, EGFR, p53, TGFBR_stimulus}; level 1 if active inputs are exactly {ERK, FGFR3, FRS2, EGFR, DNA_damage, TGFBR_stimulus}; level 1 if active inputs are exactly {ERK, FGFR3, FRS2, EGFR, DNA_damage, p53, TGFBR_stimulus}; level 1 if active inputs are exactly {ERK, FGFR3, FRS2, EGFR, MSK, TGFBR_stimulus}; level 1 if active inputs are exactly {ERK, FGFR3, FRS2, EGFR, MSK, p53, TGFBR_stimulus}; level 1 if active inputs are exactly {ERK, FGFR3, FRS2, EGFR, MSK, DNA_damage, TGFBR_stimulus}; level 1 if active inputs are exactly {ERK, FGFR3, FRS2, EGFR, MSK, DNA_damage, p53, TGFBR_stimulus}; otherwise 0
   inputs: EGFR (regulates), p53 (regulates), FGFR3 (regulates), MSK (regulates), FRS2 (regulates), ERK (regulates), DNA_damage (regulates), TGFBR_stimulus (regulates)
- FRS2: level 1 if active inputs are exactly {FGFR3}; otherwise 0
   inputs: EGFR (regulates), FGFR3 (regulates), FRS2 (regulates), ERK (regulates), TGFBR_stimulus (regulates)
- ERK: level 1 if active inputs are exactly {FRS2, MSK}; level 1 if active inputs are exactly {FGFR3, MSK}; level 1 if active inputs are exactly {FGFR3, FRS2, MSK}; level 1 if active inputs are exactly {EGFR, MSK}; level 1 if active inputs are exactly {FRS2, EGFR, MSK}; level 1 if active inputs are exactly {FGFR3, EGFR, MSK}; level 1 if active inputs are exactly {FGFR3, FRS2, EGFR, MSK}; level 1 if active inputs are exactly {FGFR3, MSK, ERK}; level 1 if active inputs are exactly {FGFR3, FRS2, MSK, ERK}; level 1 if active inputs are exactly {EGFR, MSK, ERK}; level 1 if active inputs are exactly {FRS2, EGFR, MSK, ERK}; level 1 if active inputs are exactly {FGFR3, EGFR, MSK, ERK}; level 1 if active inputs are exactly {FGFR3, FRS2, EGFR, MSK, ERK}; otherwise 0
   inputs: EGFR (regulates), p53 (regulates), FGFR3 (regulates), MSK (regulates), FRS2 (regulates), ERK (regulates), DNA_damage (regulates), TGFBR_stimulus (regulates)
- PTEN: level 1 if active inputs are exactly {p53}; otherwise 0
   inputs: p53 (activates)
- PI3K: level 1 if active inputs are exactly {PI3K}; level 1 if active inputs are exactly {FRS2}; level 1 if active inputs are exactly {FRS2, PI3K}; level 1 if active inputs are exactly {EGFR}; level 1 if active inputs are exactly {EGFR, PI3K}; level 1 if active inputs are exactly {FRS2, EGFR}; level 1 if active inputs are exactly {FRS2, EGFR, PI3K}; level 1 if active inputs are exactly {TGFBR_stimulus}; level 1 if active inputs are exactly {TGFBR_stimulus, PI3K}; level 1 if active inputs are exactly {EGFR, TGFBR_stimulus}; level 1 if active inputs are exactly {EGFR, TGFBR_stimulus, PI3K}; level 1 if active inputs are exactly {FRS2, TGFBR_stimulus}; level 1 if active inputs are exactly {FRS2, TGFBR_stimulus, PI3K}; level 1 if active inputs are exactly {FRS2, EGFR, TGFBR_stimulus}; level 1 if active inputs are exactly {FRS2, EGFR, TGFBR_stimulus, PI3K}; otherwise 0
   inputs: EGFR (regulates), FRS2 (regulates), TGFBR_stimulus (regulates), PI3K (regulates)